S-adenosyl-L-methionine:2,7-dihydroxy-5-methyl-1-naphthoate 7-O-methyltransferase
KEGG reaction R10963

## Equation
S-Adenosyl-L-methionine + 2,7-Dihydroxy-5-methyl-1-naphthoate <=> S-Adenosyl-L-homocysteine + 2-Hydroxy-7-methoxy-5-methyl-1-naphthoate

## Compounds
- S-Adenosyl-L-methionine (C00019, C15H22N6O5S)
- S-Adenosyl-L-homocysteine (C00021, C14H20N6O5S)
- 2-Hydroxy-7-methoxy-5-methyl-1-naphthoate (C20841, C13H12O4)
- 2,7-Dihydroxy-5-methyl-1-naphthoate (C20857, C12H10O4)

## Substrate-product pairs
- S-Adenosyl-L-methionine / S-Adenosyl-L-homocysteine (RC00003)
- 2-Hydroxy-7-methoxy-5-methyl-1-naphthoate / 2,7-Dihydroxy-5-methyl-1-naphthoate (RC00392)

## Pathways
- Biosynthesis of enediyne antibiotics (map01059)
- Metabolic pathways (map01100)
- Biosynthesis of secondary metabolites (map01110)

## Modules
- Neocarzinostatin naphthoate moiety biosynthesis, malonyl-CoA => 2-hydroxy-5-methyl-1-naphthoate => 2-hydroxy-7-methoxy-5-methyl-1-naphthoyl-CoA (M00830)

## Enzymes
- 2,7-dihydroxy-5-methyl-1-naphthoate 7-O-methyltransferase (EC 2.1.1.303)

## Orthologs
- 2,7-dihydroxy-5-methyl-1-naphthoate 7-O-methyltransferase (ncsB1, K20421)
